A drug

Properties:
* Type: Peptide
* Sequence: (Heavy chain) EVQLVQSGAE VKKPGESLKI SCKGSGYSFT NYWLGWVRQM PGKGLEWMGD IYPGGDYPTY SEKFKVQVTI SADKSISTAY LQWSSLKASD TAMYYCARSG NYDEVAYWGQ GTLVTVSSAS TKGPSVFPLA PSSKSTSGGT AALGCLVKDY FPEPVTVSWN SGALTSGVHT FPAVLQSSGL YSLSSVVTVP SSSLGTQTYI CNVNHKPSNT KVDKKVEPKS CDKTHTCPPC PAPELLGGPS VFLFPPKPKD TLMISRTPEV TCVVVDVSHE DPEVKFNWYV DGVEVHNAKT KPREEQYNST YRVVSVLTVL HQDWLNGKEY KCKVSNKALP APIEKTISKA KGQPREPQVY TLPPSRDELT KNQVSLTCLV KGFYPSDIAV EWESNGQPEN NYKTTPPVLD SDGSFFLYSK LTVDKSRWQQ GNVFSCSVMH EALHNHYTQK SLSLSPGKGS SETQANSTTD ALNVLLIIVD DLRPSLGCYG DKLVRSPNID QLASHSLLFQ NAFAQQAVCA PSRVSFLTGR RPDTTRLYDF NSYWRVHAGN FSTIPQYFKE NGYVTMSVGK VFHPGISSNH TDDSPYSWSF PPYHPSSEKY ENTKTCRGPD GELHANLLCP VDVLDVPEGT LPDKQSTEQA IQLLEKMKTS ASPFFLAVGY HKPHIPFRYP KEFQKLYPLE NITLAPDPEV PDGLPPVAYN PWMDIRQRED VQALNISVPY GPIPVDFQRK IRQSYFASVS YLDTQVGRLL SALDDLQLAN STIIAFTSDH GWALGEHGEW AKYSNFDVAT HVPLIFYVPG RTASLPEAGE KLFPYLDPFD SASQLMEPGR QSMDLVELVS LFPTLAGLAG LQVPPRCPVP SFHVELCREG KNLLKHFRFR DLEEDPYLPG NPRELIAYSQ YPRPSDIPQW NSDKPSLKDI KIMGYSIRTI DYRYTVWVGF NPDEFLANFS DIHAGELYFV DSDPLQDHNM YNDSQGGDLF QLLMP (Light chain) DIVMTQTPLS LSVTPGQPAS ISCRSSQSLV HSNGNTYLHW YLQKPGQSPQ LLIYKVSNRF SGVPDRFSGS GSGTDFTLKI SRVEAEDVGV YYCSQSTHVP WTFGQGTKVE IKRTVAAPSV FIFPPSDEQL KSGTASVVCL LNNFYPREAK VQWKVDNALQ SGNSQESVTE QDSKDSTYSL SSTLTLSKAD YEKHKVYACE VTHQGLSSPV TKSFNRGEC (Disulfide bridge: H22-H96, H145-H201, H221-L219, H227-H'227, H230-H'230, H262-H322, H368-H426, H596-H609, H847-H857, H'22-H'96, H'145-H'201, H'221-L'219, H'262-H'322, H'368-H'426, H'596-H'609, H'847-H'857, L23-L93, L139-L199, L'23-L'93, L'139-L'199)

Efficacy:
* Inherited metabolic disorder therapeutic agent

Targets:
* IDS* [HSA_VAR:3423v1]
* TFRC (CD71)

Pathways of the targets:
* Glycosaminoglycan degradation (hsa00531)
* HIF-1 signaling pathway (hsa04066)
* Lysosome biogenesis (hsa04142)
* Endocytosis (hsa04144)
* Phagocytosis (hsa04145)
* Ferroptosis (hsa04216)
* Hematopoietic cell lineage (hsa04640)

Networks:
* Glycosaminoglycan degradation (nt06012)

This drug is Pabinafusp alfa (genetical recombination) (JAN).
KEGG drug D11812
Also called: Pabinafusp alfa (INN); Izcargo (TN)

Classification:
* Anatomical Therapeutic Chemical (ATC) classification > A ALIMENTARY TRACT AND METABOLISM > A16 OTHER ALIMENTARY TRACT AND METABOLISM PRODUCTS > A16A OTHER ALIMENTARY TRACT AND METABOLISM PRODUCTS > A16AB Enzymes > A16AB27 Pabinafusp alfa
* Therapeutic category of drugs in Japan > 3  Agents affecting metabolism > 39  Other agents affecting metabolism > 395  Enzyme preparations > 3959  Others
* Target-based classification of drugs > Peptidases and inhibitors > Metallo peptidases > Family M28 > TFRC (CD71)
* Target-based classification of drugs > Enzymes > Hydrolases (EC3) > Sulfatases > IDS* [HSA_VAR:3423v1]
* New drug approvals in Japan [br08318.html] > Drugs with new active ingredients
* New drug approvals in the USA, Europe and Japan [br08328.html] > Approval dates by FDA, EMA and PMDA

Comment:
* Fusion protein, enzyme-antibody
* Therapeutic category: 3959
* ATC code: A16AB27
* Product: D11812<JP>

Cross-references:
* CAS: 2140211-48-7
* PubChem: 405226677
* » Japanese version   » Back
